Merola2008 - An insight into tumor dormancy equilibrium via the analysis of its domain of attraction (BioModels BIOMD0000000911)

Organism: Homo sapiens
Publication: doi:10.1016/j.bspc.2008.02.001, doi:10.1016/j.mbs.2005.04.001
Annotated as: NCIT:C48686

An insight into tumor dormancy equilibrium via the analysis of its domain of attraction A. Merola, C. Cosentino *, F. Amato School of Computer and Biomedical Engineering, Universita` degli Studi Magna Græcia di Catanzaro, Campus ‘‘Salvatore Venuta’’, 88100 Catanzaro, Italy
A B S T R A C T The trajectories of the dynamic system which regulates the competition between the populations of malignant cells and immune cells may tend to an asymptotically stable equilibrium in which the sizes of these populations do not vary, which is called tumor dormancy. Especially for lower steady-state sizes of the population of malignant cells, this equilibrium represents a desirable clinical condition since the tumor growth is blocked. In this context, it is of mandatory importance to analyze the robustness of this clinical favorable state of health in the face of perturbations. To this end, the paper presents an optimization technique to determine whether an assigned rectangular region, which surrounds an asymptotically stable equilibrium point of a quadratic systems, is included into the domain of attraction of the equilibrium itself. The biological relevance of the application of this technique to the analysis of tumor growth dynamics is shown on the basis of a recent quadraticmodel of the tumor–immune system competition dynamics. Indeed the application of the proposedmethodology allows to ensure that a given safety region, determined on the basis of clinical considerations, belongs to the domain of attraction of the tumor blocked equilibrium; therefore for the set of perturbed initial conditions which belong to such region, the convergence to the healthy steady state is guaranteed. The proposed methodology can also provide an optimal strategy for cancer treatment.

Compartments: compartment (size 1)

Species
- M: initial 2.5; NCIT:C12922
- N: initial 1.5
- Z: initial 0.5

Reactions
1. Increase in the density of tumor cel: (nothing) => M
   rate = compartment * Function_for_increase_in_the_density_of_tumor_cell(q, r, M, k1)
   GO:0002355
2. Removal of tumor cell from the system: M => (nothing)
   modifier: N (raises the rate)
   rate = compartment * Function_for_removal_of_tumor_cell(alpha, M, N)
3. Activation and transfer of predator cells like CTL NK and macrophage: (nothing) => N
   modifier: Z (raises the rate)
   rate = compartment * Function_for_actiation_and_tranfer_of_hunting_predator_cells(beta, N, Z)
   GO:0072676
4. Removal of hunting predator cell: N => (nothing)
   rate = compartment * Function_for_removal_hunting_predator_cell(d1, N)
   GO:0072676
5. Converstion of hunting to resting predator cell: (nothing) => Z
   rate = compartment * Function_for_formation_of_resting_predator_cell(s, Z, k2)
   GO:0046013
6. Removal of resting predator cells: Z => (nothing)
   modifier: N (raises the rate)
   rate = compartment * Function_for_removal_of_resting_predator_cells(beta, N, Z, d2)
   GO:0072676

Functions
- Function_for_removal_of_tumor_cell(alpha, M, N) = alpha * M * N
- Function_for_formation_of_resting_predator_cell(s, Z, k2) = s * Z * (1 - Z / k2)
- Function_for_removal_hunting_predator_cell(d1, N) = d1 * N
- Function_for_removal_of_resting_predator_cells(beta, N, Z, d2) = beta * N * Z + d2 * Z
- Function_for_increase_in_the_density_of_tumor_cell(q, r, M, k1) = q + r * M * (1 - M / k1)
- Function_for_actiation_and_tranfer_of_hunting_predator_cells(beta, N, Z) = beta * N * Z

Parameters
q = 10; r = 0.9; alpha = 0.3; k1 = 0.8; beta = 0.1; d1 = 0.02; s = 0.8; k2 = 0.7; d2 = 0.03